Data on one enzyme class from the literature (BRENDA)
Reaction: (R)-8-oxocitronellyl enol + NADP+ = (6E)-8-oxogeranial + NADPH + H+
Natural substrates and products in Swertia mussotii: (6E)-8-oxogeranial + NADPH + H+ -> nepetalactol + iridodial + NADP+ (isoform IS2 has a lower affinity than IS1 for (6E)-8-oxogeranial) [Xiang 2017]
Cofactors in Swertia mussotii: NADPH [Xiang 2017]
KM in Swertia mussotii: 0.00729 mM for (6E)-8-oxogeranial (isoform IS1, at pH 7.0 and 25°C) [Xiang 2017]; 0.04183 mM for NADPH (isoform IS2, at pH 7.0 and 25°C) [Xiang 2017]; 0.05437 mM for (6E)-8-oxogeranial (isoform IS2, at pH 7.0 and 25°C) [Xiang 2017]; 0.07794 mM for NADPH (isoform IS1, at pH 7.0 and 25°C) [Xiang 2017]
kcat in Swertia mussotii: 0.026 s-1 for NADPH (isoform IS2, at pH 7.0 and 25°C) [Xiang 2017]; 0.034 s-1 for (6E)-8-oxogeranial (isoform IS2, at pH 7.0 and 25°C) [Xiang 2017]; 0.11 s-1 for (6E)-8-oxogeranial (isoform IS1, at pH 7.0 and 25°C) [Xiang 2017]; 0.135 s-1 for NADPH (isoform IS1, at pH 7.0 and 25°C) [Xiang 2017]
kcat/KM in Swertia mussotii: 0.628 mM-1 s-1 for NADPH (isoform IS2, at pH 7.0 and 25°C) [Xiang 2017]; 0.628 mM-1 s-1 for (6E)-8-oxogeranial (isoform IS2, at pH 7.0 and 25°C) [Xiang 2017]; 1.73 mM-1 s-1 for NADPH (isoform IS1, at pH 7.0 and 25°C) [Xiang 2017]; 15.56 mM-1 s-1 for (6E)-8-oxogeranial (isoform IS1, at pH 7.0 and 25°C) [Xiang 2017]
Localisation in Swertia mussotii: cytoplasm [Xiang 2017]
Source tissue in Swertia mussotii: flower (lowest expression) [Xiang 2017]; leaf (highest expression) [Xiang 2017]; stem [Xiang 2017]
Subunits in Swertia mussotii: x * 46000, isoform IS2, SDS-PAGE [Xiang 2017]; x * 88000, isoform IS1, SDS-PAGE [Xiang 2017]
Cloning in Swertia mussotii: expressed in Escherichia coli BL21 (DE3) cells [Xiang 2017]
Purification in Swertia mussotii: His Trap column chromatography [Xiang 2017]
Natural substrates and products in Antirrhinum majus: (6E)-8-oxogeranial + NADPH + H+ -> (R)-8-oxocitronellyl enol + NADP+ [Lichman 2019]; (6E)-8-oxogeranial + NADPH + H+ -> (R)-8-oxocitronellal + (S)-8-oxocitronellal + NADP+ [Kries 2017]
Substrates and products in Antirrhinum majus: (6E)-8-oxogeranial + NADPH + H+ -> (R)-8-oxocitronellyl enol + NADP+ [Lichman 2019]
Cofactors in Antirrhinum majus: NADPH [Kries 2017]
KM in Antirrhinum majus: 0.0011 mM for (6E)-8-oxogeranial (with NADPH as cosubstrate, at pH 7.0 and 25°C) [Kries 2017]
kcat in Antirrhinum majus: 0.72 s-1 for (6E)-8-oxogeranial (with NADPH as cosubstrate, at pH 7.0 and 25°C) [Kries 2017]
Function in Antirrhinum majus: metabolism the enzyme plays a role in antirrhinoside biosynthesis [Lichman 2019]
Source tissue in Antirrhinum majus: leaf [Kries 2017]
Subunits in Antirrhinum majus: x * 40000, SDS-PAGE [Kries 2017]
Cloning in Antirrhinum majus: expressed in Escherichia coli soluBL21 (DE3) cells [Kries 2017]
Purification in Antirrhinum majus: His-Trap column chromatography and Superdex S200 gel filtration [Kries 2017]
Organism in Antirrhinum majus: snapdragon [Lichman 2019]
Substrates and products in Plantago major: (6E)-8-oxogeranial + NADPH + H+ -> (R)-8-oxocitronellyl enol + NADP+ [Fellows 2018]
Cofactors in Plantago major: NADPH [Fellows 2018]
KM in Plantago major: 0.368 mM for (6E)-8-oxogeranial (at pH 7.0, temperature not specified in the publication) [Fellows 2018]
kcat in Plantago major: 2.6 s-1 for (6E)-8-oxogeranial (at pH 7.0, temperature not specified in the publication) [Fellows 2018]
Variants in Plantago major: V150M (the mutant shows increased specific activity with respect to progesterone, accepting both citral and progesterone as substrate, with a clear preference for citral) [Fellows 2018]; V150M/I156Y (the double mutant shows increased specific activity with respect to progesterone, accepting both citral and progesterone as substrate, with a clear preference for citral) [Fellows 2018]
Crystal structure in Plantago major: in complex with NADP+ and 8-oxogeranial, hanging drop vapor diffusion method, using 0.1 M Bis-Tris Propane, 5% (v/v) glycerol, and 16.5-19% (w/v) PEG 5000 MME [Fellows 2018]
Cloning in Plantago major: expressed in Escherichia coli BL21(DE3) cells [Fellows 2018]
Purification in Plantago major: Ni-NTA column chromatography and Superdex S200 gel filtration [Fellows 2018]

Enzyme: EC 1.3.1.123: 8-oxogeranial reductase.
Class: Oxidoreductases > Acting on the CH-CH group of donors > With NAD+ or NADP+ as acceptor
Synonyms: AmISY, iridoid synthase, IS1, IS2, ISY, MOR, multisubstrate oxido-reductase
Protein in Swertia mussotii: studied in [Xiang 2017]
Names used in Swertia mussotii: iridoid synthase [Xiang 2017]; IS1 (isoform) [Xiang 2017]; IS2 (isoform) [Xiang 2017]
Protein in Antirrhinum majus: studied in [Lichman 2019]; snapdragon [Kries 2017]
Names used in Antirrhinum majus: iridoid synthase [Lichman 2019, Kries 2017]; ISY [Lichman 2019, Kries 2017]
Protein in Plantago major: studied in [Fellows 2018]
Names used in Plantago major: MOR [Fellows 2018]; multisubstrate oxido-reductase [Fellows 2018]

References:
[Lichman 2019] Lichman, B.; O'Connor, S.; Kries, H. Biocatalytic strategies towards [4+2] cycloadditions (2019), Chemistry, 25, 6864-6877 .
[Kries 2017] Kries, H.; Kellner, F.; Kamileen, M.; O'Connor, S. Inverted stereocontrol of iridoid synthase in snapdragon (2017), J. Biol. Chem., 292, 14659-14667 .
[Xiang 2017] Xiang, B.; Li, X.; Wang, Y.; Tian, X.; Yang, Z.; Ma, L.; Liu, X.; Wang, Y. Cloning and characterization of two iridoid synthase homologs from Swertia mussotii (2017), Molecules, 22, E1387 .
[Fellows 2018] Fellows, R.; Russo, C.M.; Silva, C.S.; Lee, S.G.; Jez, J.M.; Chisholm, J.D.; Zubieta, C.; Nanao, M.H. A multisubstrate reductase from Plantago major structure-function in the short chain reductase superfamily (2018), Sci. Rep., 8, 14796 .